MNXR164330: reaction in the MetaNetX namespace

Reaction: a holo-[L-threonyl-carrier protein] + L-threonyl-5'-AMP = AMP + O-[S-(L-threonyl)pantetheine-4'-phosphoryl]-L-serine residue
Mass and charge balanced.
Compounds:
- a holo-[L-threonyl-carrier protein] (MNXM1089876; metacycM:holo-L-Threonyl-Carrier-Proteins), C14H25N3O8PS*2, charge -1, SMILES [*]N[C@@H](COP(=O)([O-])OCC(C)(C)[C@@H](O)C(=O)NCCC(=O)NCCS)C([*])=O
- L-threonyl-5'-AMP (MNXM18960; chebi:64847), C14H20N6O9P, charge -1, SMILES C[C@@H](O)[C@H](N)C(=O)OP(=O)([O-])OC[C@H]1O[C@@H](N2C=NC3=C2N=CN=C3N)[C@H](O)[C@@H]1O
- AMP (MNXM728294; chebi:456215), C10H12N5O7P, charge -2, SMILES NC1=NC=NC2=C1N=CN2[C@@H]1O[C@H](COP(=O)([O-])[O-])[C@@H](O)[C@H]1O
- O-[S-(L-threonyl)pantetheine-4'-phosphoryl]-L-serine residue (MNXM743452; chebi:144927), C18H33N4O10PS*2, charge 0, SMILES [*]N[C@@H](COP(=O)([O-])OCC(C)(C)[C@@H](O)C(=O)NCCC(=O)NCCSC(=O)[C@@H]([NH3+])[C@@H](C)O)C([*])=O

The same reaction in each source database:
- MetaCyc RXN-19454: (L-threonyl)adenylate + a holo-[L-threonyl-carrier protein] => an L-threonyl-[L-threonyl-carrier protein] + AMP + H+
